G6PC2: pathway-derived functional interactions
Reactome functional interaction network. Organism: Homo sapiens.

- G6PC2 is acted on by [expression control] USF1, USF2.